MNXR194598: reaction in the MetaNetX namespace

Reaction: an N-acyl-(4R)-4-hydroxysphinganine (MNXM1107874) + alpha-D-mannosyl-di-(inositol-1-phosphate) (MNXM1128563) = an inositol phosphomannosyl-alpha-1->6-inositol-1-phospho-N-acyl-4R-hydroxysphinganine (MNXM1133418) + H2O (WATER)
Not balanced or not checked.
Compounds:
- an N-acyl-(4R)-4-hydroxysphinganine (MNXM1107874; chebi:31998), C19H38NO4*, charge 0, SMILES [*]C(=O)N[C@@H](CO)[C@H](O)[C@H](O)CCCCCCCCCCCCCC
- alpha-D-mannosyl-di-(inositol-1-phosphate) (MNXM1128563; chebi:167052), C18H31O22P2, charge -3, SMILES O=P([O-])([O-])O[C@@H]1[C@H](O)[C@H](O)[C@@H](O)[C@H](O)[C@H]1O[C@H]1O[C@H](COP(=O)([O-])O[C@@H]2[C@H](O)[C@H](O)[C@@H](O)[C@H](O)[C@H]2O)[C@@H](O)[C@H](O)[C@@H]1O
- an inositol phosphomannosyl-alpha-1->6-inositol-1-phospho-N-acyl-4R-hydroxysphinganine (MNXM1133418; chebi:166918), C37H68NO25P2*, charge -2, SMILES [*]C(=O)N[C@@H](COP(=O)([O-])O[C@@H]1[C@H](O)[C@H](O)[C@@H](O)[C@H](O)[C@H]1O[C@H]1O[C@H](COP(=O)([O-])O[C@@H]2[C@H](O)[C@H](O)[C@@H](O)[C@H](O)[C@H]2O)[C@@H](O)[C@H](O)[C@@H]1O)[C@H](O)[C@H](O)CCCCCCCCCCCCCC
- H2O (WATER; mnx:WATER), H2O, charge 0, SMILES [H]O[H]

The same reaction in each source database:
- Rhea 66316: an inositol phosphomannosyl-alpha-1->6-inositol-1-phospho-N-acyl-4R-hydroxysphinganine + H2O = alpha-D-mannosyl-di-(inositol-1-phosphate) + an N-acyl-(4R)-4-hydroxysphinganine + H(+)
